Organisms with evidence: Pseudoalteromonas luteoviolacea 2ta16, Methanocaldococcus jannaschii, Escherichia coli str. K-12 substr. MG1655, Marinomonas mediterranea MMB-1, Hormoscilla spongeliae SP12, Synechocystis sp. PCC 6803, Mycobacterium tuberculosis variant bovis, Mycobacterium tuberculosis H37Rv
Source: MetaCyc
The source copy stores no step order; order and directions below are inferred from shared metabolites.

Reactions in order:
1. L-proline + a holo-[Bmp1 prolyl-carrier protein] + ATP => an L-prolyl-[Bmp1 prolyl-carrier protein] + AMP + diphosphate (EC 6.2.1.53)
   enzyme: L-proline--[peptidyl-carrier protein] ligase [Pseudoalteromonas luteoviolacea 2ta16], encoded by bmp4 (U6BKG4); cofactors: Mg2+
   follows step 8
2. an L-prolyl-[Bmp1 prolyl-carrier protein] + 2 oxidized electron-transfer flavoprotein + H+ => a 1H-pyrrole-2-carbonyl-[Bmp1 prolyl-carrier protein] + 2 reduced electron-transfer flavoprotein (EC 1.3.8.14)
   enzyme: L-prolyl-S-[peptidyl-carrier protein] dehydrogenase [Pseudoalteromonas luteoviolacea 2ta16], encoded by bmp3 (V4H0B6)
3. 2 2,4-dibromophenol + oxygen + 4 reduced ferredoxin [iron-sulfur] cluster + 3 H+ => 2-bromo-4-(2,4-dibromophenoxy)phenol + 2 H2O + 4 oxidized ferredoxin [iron-sulfur] cluster + bromide (EC 1.14.19.M18)
   enzyme: 2-bromo-4-(2,4-dibromophenoxy)phenol synthase [Pseudoalteromonas luteoviolacea 2ta16], encoded by bmp7 (PL2TA16_01241)
   follows step 16
4. 2 2,4-dibromophenol + oxygen + 4 reduced ferredoxin [iron-sulfur] cluster + 3 H+ => 4',4,6-tribromo-2,2-biphenol + 2 H2O + 4 oxidized ferredoxin [iron-sulfur] cluster + bromide (EC 1.14.19.M18)
   enzyme: 4',4,6-tribromo-2,2-biphenol synthase [Pseudoalteromonas luteoviolacea 2ta16], encoded by bmp7 (PL2TA16_01241)
   follows step 16
5. a 1H-pyrrole-2-carbonyl-[Bmp1 prolyl-carrier protein] + bromide + oxygen + FADH2 => a 5-bromo-1H-pyrrole-2-carbonyl-[Bmp1 prolyl-carrier protein] + 2 H2O + FAD
   enzyme: pyrrol-2-yl(carbonyl)-[peptidyl-carrier protein] brominase [Pseudoalteromonas luteoviolacea 2ta16], encoded by bmp2 (PL2TA16_01236)
   follows step 3, 13, 11, 2
6. a 5-bromo-1H-pyrrole-2-carbonyl-[Bmp1 prolyl-carrier protein] + bromide + oxygen + FADH2 => a 4,5-dibromo-1H-pyrrole-2-carbonyl-[Bmp1 prolyl-carrier protein] + 2 H2O + FAD
   enzyme: pyrrol-2-yl(carbonyl)-[peptidyl-carrier protein] brominase [Pseudoalteromonas luteoviolacea 2ta16], encoded by bmp2 (PL2TA16_01236)
   follows step 3, 4, 13, 11
7. a 4,5-dibromo-1H-pyrrole-2-carbonyl-[Bmp1 prolyl-carrier protein] + bromide + oxygen + FADH2 => a 3,4,5-tribromo-1H-pyrrole-2-carbonyl-[Bmp1 prolyl-carrier protein] + 2 H2O + FAD
   enzyme: pyrrol-2-yl(carbonyl)-[peptidyl-carrier protein] brominase [Pseudoalteromonas luteoviolacea 2ta16], encoded by bmp2 (PL2TA16_01236)
   follows step 3, 4, 13, 11
8. a 3,4,5-tribromo-1H-pyrrole-2-carbonyl-[Bmp1 prolyl-carrier protein] + H2O => a holo-[Bmp1 prolyl-carrier protein] + tribromopyrrole-2-carboxylate + H+ (EC 3.1.2.-)
   enzyme: tribromopyrrolyl-2-carboxyl-S-[Bmp1 peptidyl-carrier protein] thioesterase, gene not recorded (protein holo-peptidyl-carrier protein Bmp1)
   enzyme: tribromopyrrolyl-2-carboxyl-S-[Bmp1 peptidyl-carrier protein] thioesterase [Pseudoalteromonas luteoviolacea 2ta16], encoded by bmp1
9. tribromopyrrole-2-carboxylate + H+ => 2,3,4-tribromo-1H-pyrrole + CO2 (EC 4.1.1.-)
   enzyme: tribromopyrrolyl-2-carboxylate decarboxylase [Pseudoalteromonas luteoviolacea 2ta16], encoded by bmp8 (V4HM79)
10. 2,3,4-tribromo-1H-pyrrole + 2,4-dibromophenol + oxygen + 2 reduced ferredoxin [iron-sulfur] cluster + H+ => pentabromopseudilin + 2 H2O + 2 oxidized ferredoxin [iron-sulfur] cluster (EC 1.14.19.M18)
   enzyme: bromophenol-bromopyrrole pentabromopseudilin synthase [Pseudoalteromonas luteoviolacea 2ta16], encoded by bmp7 (PL2TA16_01241)
   follows step 16
11. pentabromopseudilin => 2,3,5,7-tetrabromobenzofuro[3,2-b]pyrrole + bromide (spontaneous)
12. 2,4-dibromophenol + bromide + oxygen + NADPH + H+ => 2,4,6-tribromophenol + 2 H2O + NADP+ (EC 1.14.19.55)
   enzyme: 2,4-dibromophenol 6-brominase [Pseudoalteromonas luteoviolacea 2ta16], encoded by bmp5 (PL2TA16_01239); cofactors: FAD
   follows step 3, 4, 13, 16
13. 2 2,4,6-tribromophenol + oxygen + 4 reduced ferredoxin [iron-sulfur] cluster + 5 H+ => 2,6-dibromo-4-(2,4,6-tribromophenoxy)phenol + 2 H2O + 4 oxidized ferredoxin [iron-sulfur] cluster + bromide (EC 1.14.19.M18)
   enzyme: 2,6-dibromo-4-(2,4,6-tribromophenoxy)phenol synthase [Pseudoalteromonas luteoviolacea 2ta16], encoded by bmp7 (PL2TA16_01241)
14. chorismate => 4-hydroxybenzoate + pyruvate (EC 4.1.3.40)
   enzyme: chorismate lyase [Methanocaldococcus jannaschii], encoded by MJ0807
   enzyme: chorismate lyase, gene not recorded
   enzyme: chorismate lyase [Escherichia coli], encoded by ubiC (b4039); inhibited by 3-(carboxymethylaminomethyl)-4-hydroxybenzoate (competitive), 4-hydroxybenzaldehyde (competitive), vanillate (competitive), 4-hydroxybenzoate (competitive); located in cytosol
   enzyme: chorismate lyase [Marinomonas mediterranea MMB-1], encoded by bmp6 (F2K0Z1)
   enzyme: chorismate lyase [Hormoscilla spongeliae SP12], encoded by bmp6 (A0A1S6M1P0)
   enzyme: chorismate lyase [Synechocystis sp. PCC 6803], encoded by sll1797 (P73322)
   enzyme: chorismate lyase [Mycobacterium bovis], encoded by Mb2973c (BQ2027_MB2973C)
   enzyme: chorismate lyase [Pseudoalteromonas luteoviolacea 2ta16], encoded by bmp6 (V4HSG8)
   enzyme: chorismate lyase [Mycobacterium tuberculosis], encoded by Rv2949c
15. 4-hydroxybenzoate + bromide + oxygen + NADPH + 2 H+ => 3-bromo-4-hydroxybenzoate + 2 H2O + NADP+
   enzyme: 4-hydroxybenzoate brominase (decarboxylating) [Pseudoalteromonas luteoviolacea 2ta16], encoded by bmp5 (PL2TA16_01239)
   enzyme: 4-hydroxybenzoate brominase (decarboxylating) [Hormoscilla spongeliae SP12], encoded by bmp5 (A0A1S6M1M2)
   enzyme: 4-hydroxybenzoate brominase (decarboxylating) [Marinomonas mediterranea MMB-1], encoded by bmp5 (Marme_4093)
   follows step 3, 4, 13, 11
16. 3-bromo-4-hydroxybenzoate + bromide + oxygen + NADPH + 3 H+ => 2,4-dibromophenol + CO2 + 2 H2O + NADP+
   enzyme: 4-hydroxybenzoate brominase (decarboxylating) [Pseudoalteromonas luteoviolacea 2ta16], encoded by bmp5 (PL2TA16_01239)
   enzyme: 4-hydroxybenzoate brominase (decarboxylating) [Hormoscilla spongeliae SP12], encoded by bmp5 (A0A1S6M1M2)
   enzyme: 4-hydroxybenzoate brominase (decarboxylating) [Marinomonas mediterranea MMB-1], encoded by bmp5 (Marme_4093)
   follows step 3, 4, 13, 11
17. 2 2,4-dibromophenol + oxygen + 2 reduced ferredoxin [iron-sulfur] cluster + H+ => 2,4-dibromo-6-(2,4-dibromophenoxy)phenol + 2 H2O + 2 oxidized ferredoxin [iron-sulfur] cluster (EC 1.14.19.M18)
   enzyme: 2,4-dibromo-6-(2,4-dibromophenoxy)phenol synthase [Hormoscilla spongeliae SP12], encoded by bmp7 (A0A1S6M1L9); cofactors: FAD
   enzyme: 2,4-dibromo-6-(2,4-dibromophenoxy)phenol synthase [Pseudoalteromonas luteoviolacea 2ta16], encoded by bmp7 (PL2TA16_01241)
18. 2 2,4-dibromophenol + oxygen + 2 reduced ferredoxin [iron-sulfur] cluster + 2 H+ => 2,6-dibromo-4-(2,4-dibromophenoxy)phenol + 2 H2O + 2 oxidized ferredoxin [iron-sulfur] cluster (EC 1.14.19.M18)
   enzyme: 2,6-dibromo-4-(2,4-dibromophenoxy)phenol synthase [Pseudoalteromonas luteoviolacea 2ta16], encoded by bmp7 (PL2TA16_01241)
   follows step 16
19. 2 2,4-dibromophenol + oxygen + 2 reduced ferredoxin [iron-sulfur] cluster + H+ => 3,3',5,5'-tetrabromo-2,2'-biphenyldiol + 2 H2O + 2 oxidized ferredoxin [iron-sulfur] cluster (EC 1.14.19.M18)
   enzyme: 3,3',5,5'-tetrabromo-2,2'-biphenyldiol synthase [Pseudoalteromonas luteoviolacea 2ta16], encoded by bmp7 (PL2TA16_01241)
   follows step 16
20. 2 2,3,4-tribromo-1H-pyrrole + oxygen + 2 reduced ferredoxin [iron-sulfur] cluster + 2 H+ => hexabromo-2,2'-bipyrrole + 2 H2O + 2 oxidized ferredoxin [iron-sulfur] cluster (EC 1.14.19.M18)
   enzyme: hexabromo-2,2'-bipyrrole synthase [Pseudoalteromonas luteoviolacea 2ta16], encoded by bmp7 (PL2TA16_01241)
   follows step 9

Genes (13): bmp4, bmp3, bmp7, bmp2, bmp1, bmp8, bmp5, MJ0807, ubiC, bmp6, sll1797, Mb2973c, Rv2949c

This is the pathway superpathway of polybrominated aromatic compound biosynthesis

Identifier: PWY-7933
Pathway class: Halogenated Aromatic Compound Biosynthesis
Sub-pathways: polybrominated phenols biosynthesis; brominated pyrroles biosynthesis; polybrominated biphenyls and diphenyl ethers biosynthesis
Expected taxonomic range: Bacteria
